1,4-beta-D-glucan glucohydrolase
KEGG reaction R03802

[Equation]
Cellopentaose + H2O <=> Cellotetraose + D-Glucose

[Compounds]
H2O (C00001, H2O)
D-Glucose (C00031, C6H12O6)
Cellotetraose (C02013, C24H42O21)
Cellopentaose (C06218, C30H52O26)

[Substrate-product pairs]
D-Glucose / Cellopentaose (RC00049)
Cellotetraose / Cellopentaose (RC00049)

[Enzymes]
glucan 1,4-beta-glucosidase (EC 3.2.1.74)

[Comment]
Same as: R06107
